Ortholog: MFS transporter, OCT family, solute carrier family 22 (organic anion transporter), member 8
KEGG ortholog K08205
Symbol: SLC22A8, OAT3

[Pathways]
  Bile secretion (map04976)
  Folate transport and metabolism (map04981)

[Functional classification]
  KEGG Orthology (KO) > Brite Hierarchies > Protein families: signaling and cellular processes > Transporters
  Transporters > Solute carrier family (SLC) > SLC22: Organic cation/anion/zwitterion transporter
  Transporters > Major facilitator superfamily (MFS) > Organic acid transporters > Organic cation transporter (OCT) family

[Genes in model organisms]
  Homo sapiens (human): SLC22A8
  Mus musculus (house mouse): Slc22a8
  Rattus norvegicus (rat): Slc22a8

[Cross-references]
  TC: 2.A.1.19.7 2.A.1.19.9 2.A.1.19.34

[References]
  Kusuhara H et al. Molecular cloning and characterization of a new multispecific organic anion transporter from rat brain. J Biol Chem 274:13675-80 (1999) doi:10.1074/jbc.274.19.13675
  Klaassen CD and Aleksunes LM. Xenobiotic, bile acid, and cholesterol transporters: function and regulation. Pharmacol Rev 62:1-96 (2010) doi:10.1124/pr.109.002014
